Organism: Homo sapiens
Source: CollecTRI2
Regulator class: candidate transcription cofactor
Content: signed links from curated resources and from text mining of abstracts (ExTRI2); counts in brackets are statements of an increase or a decrease

Activated targets (7):
- PTTG1 (PTTG1 regulator of sister chromatid separation, securin): ExTRI2 (2 up, 1 down); PMID 26984614, 29078751, 18977400, 37020362
- OTC (ornithine transcarbamylase): ExTRI2; PMID 1618812
- AKT1 (AKT serine/threonine kinase 1): ExTRI2; PMID 21844185
- TSHR (thyroid stimulating hormone receptor): ExTRI2; PMID 21844185
- FGF2 (fibroblast growth factor 2): ExTRI2 (2 up, 1 down); PMID 15886233, 18977400, 37020362
- CCND1 (cyclin D1): ExTRI2; PMID 21844185
- VEGFA (vascular endothelial growth factor A): ExTRI2; PMID 37020362

Repressed targets (8):
- CDKN1A (cyclin dependent kinase inhibitor 1A): ExTRI2; PMID 25408419
- MDM2 (MDM2 proto-oncogene): ExTRI2; PMID 25408419
- MGMT (O-6-methylguanine-DNA methyltransferase): ExTRI2; PMID 24506068
- RAD51 (RAD51 recombinase): ExTRI2; PMID 24506068
- REXO2 (RNA exonuclease 2): ExTRI2; PMID 25408419
- SLC5A5 (solute carrier family 5 member 5): ExTRI2 (0 up, 9 down); PMID 17297475, 19706688, 23678037, 21844185
- TP53 (tumor protein p53): ExTRI2 (0 up, 2 down); PMID 24506068, 8957077, 25408419
- XRCC3 (X-ray repair cross complementing 3): ExTRI2; PMID 24506068

Targets with no sign in the literature, given a positive sign by the database's default rules (1):
- SLC16A2 (solute carrier family 16 member 2): ExTRI2; PMID 22535767

Regulator: PTTG1IP (PTTG1 interacting protein)
